Candidate Homo sapiens genes, from OCR of the figure and alias matching: REG3A, ADO, WDTC1, ENTPD3, P2RY12, NT5E, MFAP1

Caption: 1) In response to a painful stimulus to the skin (or other peripheral tissue), ATP is released to activate ionotropic and metabotropic ATP receptors. 2) ATP signaling is terminated by degradation of ATP to ADP by NTPDase3, resulting in a more prolonged activation of ADP receptors (due to the lower efficiency of NTPDase3 for ADP hydrolysis over ATP), as well as inhibition by ADP of adenosine production by 5′-ectonucleotidases. Whereas ATP receptors (P2X, P2Y2, P2Y4) are either ionotropic or Gq-coupled and thus likely to be excitatory, ADP receptors in sensory neurons include both the pro-nociceptive Gq-coupled P2Y1 and the Gi-coupled P2Y12 and P2Y13 receptors, which are likely to exert an anti-nociceptive influence (). 3) Finally, hydrolysis of ADP provides a pool of extracellular AMP and removes inhibition of 5′-ectonucleotidases, resulting in production of adenosine (ADO) by NT5E and TM-PAP (PAP). Arrow sizes indicate differences in efficiency for hydrolysis of ATP versus ADP and AMP. The G protein coupling of each receptor is indicated. Zylka and colleagues have demonstrated a powerful antinociceptive effect of adenosine in the dorsal horn mediated by the A1 receptor (, Sowa et al., 2009, ). This figure illustrates the signaling machinery for nucleotide signaling at the peripheral sensory axon terminal, however a similar organization is likely at the central presynaptic terminal in the dorsal horn. Note that NTPDase3 expression was also found in the superficial epidermis (not shown), and presumably regulates levels of ATP released in this region. This figure was constructed in part using the pathway builder tool on www.proteinlounge.com.
Paper: Distribution of Ecto-nucleotidases In Mouse Sensory Circuits Suggests Roles For NTPDase3 in Nociception and Mechanoreception. Habiba O. Vongtau, et al. Neuroscience. ;193:387-398. PMC3184402, F6
Pathway figure: Distribution of Ecto-nucleotidases In Mouse Sensory Circuits Suggests Roles For NTPDase3 in Nociception and Mechanoreception
